2-(9Z-octadecenoyl)-sn-glycero-3-phosphocholine + (9Z,12Z)-octadecadienoyl-CoA = 1-(9Z,12Z-octadecadienoyl)-2-(9Z-octadecenoyl)-sn-glycero-3-phosphocholine + CoA
Rhea reaction RHEA:86895

Left side:
- 2-(9Z-octadecenoyl)-sn-glycero-3-phosphocholine [2-oleoyl-sn-glycero-3-phosphocholine]: CHEBI:76071; formula C26H52NO7P, charge 0; SMILES CCCCCCCC/C=C\CCCCCCCC(=O)O[C@H](CO)COP(=O)([O-])OCC[N+](C)(C)C
- (9Z,12Z)-octadecadienoyl-CoA [linoleoyl-CoA(4−)]: CHEBI:57383; formula C39H62N7O17P3S, charge -4; SMILES CCCCC/C=C\C/C=C\CCCCCCCC(=O)SCCNC(=O)CCNC(=O)[C@H](O)C(C)(C)COP(=O)([O-])OP(=O)([O-])OC[C@H]1O[C@@H](n2cnc3c(N)ncnc32)[C@H](O)[C@@H]1OP(=O)([O-])[O-]
Right side:
- 1-(9Z,12Z-octadecadienoyl)-2-(9Z-octadecenoyl)-sn-glycero-3-phosphocholine [PC(18:2(9Z,12Z)/18:1(9Z))]: CHEBI:89597; formula C44H82NO8P, charge 0; SMILES CCCCC/C=C\C/C=C\CCCCCCCC(=O)OC[C@H](COP(=O)([O-])OCC[N+](C)(C)C)OC(=O)CCCCCCC/C=C\CCCCCCCC
- CoA [coenzyme A(4−)]: CHEBI:57287; formula C21H32N7O16P3S, charge -4; SMILES CC(C)(COP(=O)([O-])OP(=O)([O-])OC[C@H]1O[C@@H](n2cnc3c(N)ncnc32)[C@H](O)[C@@H]1OP(=O)([O-])[O-])[C@@H](O)C(=O)NCCC(=O)NCCS
Reaction SMILES (left to right): CCCCCCCC/C=C\CCCCCCCC(=O)O[C@H](CO)COP(=O)([O-])OCC[N+](C)(C)C.CCCCC/C=C\C/C=C\CCCCCCCC(=O)SCCNC(=O)CCNC(=O)[C@H](O)C(C)(C)COP(=O)([O-])OP(=O)([O-])OC[C@H]1O[C@@H](N2C=NC3=C2N=CN=C3N)[C@H](O)[C@@H]1OP(=O)([O-])[O-]>>[H][C@@](COC(=O)CCCCCCC/C=C\C/C=C\CCCCC)(COP(=O)([O-])OCC[N+](C)(C)C)OC(=O)CCCCCCC/C=C\CCCCCCCC.CC(C)(COP(=O)([O-])OP(=O)([O-])OC[C@H]1O[C@@H](N2C=NC3=C2N=CN=C3N)[C@H](O)[C@@H]1OP(=O)([O-])[O-])[C@@H](O)C(=O)NCCC(=O)NCCS
Status: approved, chemically balanced.
Specific form of: a 2-acyl-sn-glycero-3-phosphocholine + an acyl-CoA = a 1,2-diacyl-sn-glycero-3-phosphocholine + CoA (RHEA:10332)

Enzymes curated in Swiss-Prot (2 proteins, 2 organisms):
- Homo sapiens (Human): LPCAT4, Lysophospholipid acyltransferase LPCAT4 (Q643R3; physiological direction left-to-right; experimental; PMID:41740885)
- Mus musculus (Mouse): Lpcat4, Lysophospholipid acyltransferase LPCAT4 (Q6NVG1; physiological direction left-to-right; experimental; PMID:41740885)

Literature: PMID:41740885
